hsa-miR-105-5p
Homo sapiens, miRTarBase

Content: experimentally tested microRNA to target interactions; genes are those of the organism named

Repressed targets with strong evidence (11):
- ADAMTS5 (ADAM metallopeptidase with thrombospondin type 1 motif 5): Luciferase reporter assay, Western blotting, qRT-PCR (site ccaGCAAGCCTTTAAAATGCATTTGt); PMID 32700984
- AKT1 (AKT serine/threonine kinase 1): Luciferase reporter assay, Western blot (site UUUUAUUUCUCGGGUGCAUUUG); PMID 25280563
- CDK6 (cyclin dependent kinase 6): qRT-PCR, Western blot; PMID 23950948
- IRS1 (insulin receptor substrate 1): Luciferase reporter assay, Western blot (site UUUAUCCAUUUCAAAGCAUUUGU); PMID 25280563
- MYB (MYB proto-oncogene, transcription factor): Luciferase reporter assay, qRT-PCR, Western blot; PMID 24446170
- NCOA1 (nuclear receptor coactivator 1): Immunohistochemistry, Luciferase reporter assay, qRT-PCR, Western blot; PMID 28060733
- PDE4D (phosphodiesterase 4D): Luciferase reporter assay, Western blotting, qRT-PCR (site CTACTTCAGCTACTTGCATTTGA); PMID 33985571
- PDK1 (pyruvate dehydrogenase kinase 1): Luciferase reporter assay, Western blot (site AACAGUGAUGACACAGCAUUUGC); PMID 25280563
- SOX9 (SRY-box transcription factor 9): Luciferase reporter assay, qRT-PCR, Western blot; PMID 27736002
- TJP1 (tight junction protein 1): In situ hybridization, qRT-PCR, Luciferase reporter assay, Western blot, Microarray; PMID 24735924
- TLR2 (toll like receptor 2): Luciferase reporter assay, qRT-PCR, Western blot (site ATAAGAGTGGCATAGTATTTG); PMID 19509287

Weak evidence from HITS-CLIP, PMID 19536157 (3):
DCC, TRUB2, BLOC1S6

Weak evidence from HITS-CLIP, PMID 21572407 (1):
- EXOC2 (exocyst complex component 2)

Weak evidence from HITS-CLIP, PMID 23313552 (5):
MAST3, SLC30A5, CACUL1, BCAR1, TK1

Weak evidence from HITS-CLIP, PMID 23824327 (22):
ABCB5, ABI2, CCN6, CLIC5, CREB5, CRISPLD2, DUOX2, KIAA1549L, KLHL25, KLHL28, NPTX1, PAFAH1B1, PDGFRA, PLXNC1, PRKX, RAB9B, SLC4A1, SLC6A6, SPINT3, TTPAL, VPS52, ZNF225

Weak evidence from HITS-CLIP, PMID 27418678 (1):
TFCP2

Weak evidence from HITS-CLIP, PMID 28735896 (1):
SLBP

Weak evidence from PAR-CLIP, PMID 20371350 (9):
- ARK2N (arkadia (RNF111) N-terminal like PKA signaling regulator 2N)
- DFFA (DNA fragmentation factor subunit alpha)
- FZD1 (frizzled class receptor 1)
- L2HGDH (L-2-hydroxyglutarate dehydrogenase)
- NRBF2 (nuclear receptor binding factor 2)
- PEG10 (paternally expressed 10)
- REST (RE1 silencing transcription factor)
- TUBB2A (tubulin beta 2A class IIa)
- USP15 (ubiquitin specific peptidase 15)

Weak evidence from PAR-CLIP, PMID 21572407 (8):
- RAG1 (recombination activating 1)
- UBE2D2 (ubiquitin conjugating enzyme E2 D2)
- PPP1R3B (protein phosphatase 1 regulatory subunit 3B)
- MCRIP2 (MAPK regulated corepressor interacting protein 2)
- EPB41L4B (erythrocyte membrane protein band 4.1 like 4B)
- ZBTB10 (zinc finger and BTB domain containing 10)
- BTF3L4 (basic transcription factor 3 like 4)
- FOXP1 (forkhead box P1)

Weak evidence from PAR-CLIP, PMID 22012620 (11):
ABCC4, ANKRD49, BRI3BP, FRK, PLGRKT, POU5F1B, PRPF40A, PTPN14, SAR1B, TANGO2, THBS2

Weak evidence from PAR-CLIP, PMID 22100165 (3):
ECHDC3, TOM1L2, ZIC4

Weak evidence from PAR-CLIP, PMID 22291592 (2):
HNRNPA3, TECPR1

Weak evidence from PAR-CLIP, PMID 23446348 (9):
- TTF2 (transcription termination factor 2)
- BCL2L11 (BCL2 like 11)
- ARPP19 (cAMP regulated phosphoprotein 19)
- COPS8 (COP9 signalosome subunit 8)
- ODF2L (outer dense fiber of sperm tails 2 like)
- SCD (stearoyl-CoA desaturase)
- ZNF121 (zinc finger protein 121)
- RNF11 (ring finger protein 11)
- TOR1B (torsin family 1 member B)

Weak evidence from PAR-CLIP, PMID 23592263 (11):
- ANKRD46 (ankyrin repeat domain 46)
- ARL5C (ARF like GTPase 5C)
- CIAPIN1 (cytokine induced apoptosis inhibitor 1)
- CREBL2 (cAMP responsive element binding protein like 2)
- DNAJB4 (DnaJ heat shock protein family (Hsp40) member B4)
- ESF1 (ESF1 nucleolar pre-rRNA processing protein)
- NUS1 (NUS1 dehydrodolichyl diphosphate synthase subunit)
- PDIA6 (protein disulfide isomerase family A member 6)
- PTEN (phosphatase and tensin homolog)
- TSPAN1 (tetraspanin 1)
- YRDC (yrdC N6-threonylcarbamoyltransferase domain containing)

Weak evidence from PAR-CLIP, PMID 24398324 (1):
GRB2

Weak evidence from PAR-CLIP, PMID 26701625 (5):
GPRC5A, H3-3B, HSPA8, MON2, TMED7-TICAM2

Weak evidence from PAR-CLIP, PMID 27292025 (6):
COX8A, GIPC1, PRPF38B, PHIP, NUCLEOLIN, INTS13
